Tlx3: innate immunity interactions
Curated in InnateDB. Organism: Mus musculus.

Tbx21 interacts with Tlx3 (physical association). two hybrid, epithelial cell, ovary cell line, PMID 20211142